Pathway: thiamine diphosphate biosynthesis
Organism: Mycobacterium leprae (strain TN)

Class: Cofactor biosynthesis

Member: Phosphomethylpyrimidine synthase, gene thiC (ML0294), UniProt Q9ZBL0, EC 4.1.99.17
  5-amino-1-(5-phospho-beta-D-ribosyl)imidazole + S-adenosyl-L-methionine = 4-amino-2-methyl-5-(phosphooxymethyl)pyrimidine + CO + 5'-deoxyadenosine + formate + L-methionine + 3 H(+) [RHEA:24840]
  Cofactors: [4Fe-4S] cluster
  Evidence for the pathway: by sequence model
Member: Thiazole synthase, gene thiG (ML0297), UniProt Q9ZBL2, EC 2.8.1.10
  [ThiS sulfur-carrier protein]-C-terminal-Gly-aminoethanethioate + 2-iminoacetate + 1-deoxy-D-xylulose 5-phosphate = [ThiS sulfur-carrier protein]-C-terminal Gly-Gly + 2-[(2R,5Z)-2-carboxy-4-methylthiazol-5(2H)-ylidene]ethyl phosphate + 2 H2O + H(+) [RHEA:26297]
  Location: Cytoplasm
  Evidence for the pathway: by sequence model

Sub-pathway: 4-amino-2-methyl-5-diphosphomethylpyrimidine from 5-amino-1-(5-phospho-D-ribosyl)imidazole
Step 2 of 3: Hydroxymethylpyrimidine/phosphomethylpyrimidine kinase, gene thiD (ML0295), UniProt Q9ZBL1, EC 2.7.1.49, 2.7.4.7
  4-amino-5-hydroxymethyl-2-methylpyrimidine + ATP = 4-amino-2-methyl-5-(phosphooxymethyl)pyrimidine + ADP + H(+) [RHEA:23096]
  4-amino-2-methyl-5-(phosphooxymethyl)pyrimidine + ATP = 4-amino-2-methyl-5-(diphosphooxymethyl)pyrimidine + ADP [RHEA:19893]
  Function: Catalyzes the phosphorylation of hydroxymethylpyrimidine phosphate (HMP-P) to HMP-PP, and of HMP to HMP-P.
Step 3 of 3: Hydroxymethylpyrimidine/phosphomethylpyrimidine kinase, gene thiD (ML0295), UniProt Q9ZBL1, EC 2.7.1.49, 2.7.4.7
  4-amino-5-hydroxymethyl-2-methylpyrimidine + ATP = 4-amino-2-methyl-5-(phosphooxymethyl)pyrimidine + ADP + H(+) [RHEA:23096]
  4-amino-2-methyl-5-(phosphooxymethyl)pyrimidine + ATP = 4-amino-2-methyl-5-(diphosphooxymethyl)pyrimidine + ADP [RHEA:19893]

Sub-pathway: thiamine phosphate from 4-amino-2-methyl-5-diphosphomethylpyrimidine and 4-methyl-5-(2-phosphoethyl)-thiazole
Step 1 of 1: Thiamine-phosphate synthase, gene thiE (ML0300), UniProt Q9ZBL5, EC 2.5.1.3
  2-[(2R,5Z)-2-carboxy-4-methylthiazol-5(2H)-ylidene]ethyl phosphate + 4-amino-2-methyl-5-(diphosphooxymethyl)pyrimidine + 2 H(+) = thiamine phosphate + CO2 + diphosphate [RHEA:47844]
  2-(2-carboxy-4-methylthiazol-5-yl)ethyl phosphate + 4-amino-2-methyl-5-(diphosphooxymethyl)pyrimidine + 2 H(+) = thiamine phosphate + CO2 + diphosphate [RHEA:47848]
  4-methyl-5-(2-phosphooxyethyl)-thiazole + 4-amino-2-methyl-5-(diphosphooxymethyl)pyrimidine + H(+) = thiamine phosphate + diphosphate [RHEA:22328]
  Cofactors: Mg(2+)
  Evidence for the pathway: by sequence model
